Organism: Gallus gallus (Chicken)

Sub-pathway: L-methionine from S-methyl-5-thio-alpha-D-ribose 1-phosphate
Step 2 of 6: Methylthioribulose-1-phosphate dehydratase, gene APIP, UniProt Q5ZLP2, EC 4.2.1.109
  5-(methylsulfanyl)-D-ribulose 1-phosphate = 5-methylsulfanyl-2,3-dioxopentyl phosphate + H2O [RHEA:15549]
  Cofactors: Zn(2+)
  Location: Cytoplasm
  Function: Catalyzes the dehydration of methylthioribulose-1-phosphate (MTRu-1-P) into 2,3-diketo-5-methylthiopentyl-1-phosphate (DK-MTP-1-P). Functions in the methionine salvage pathway. May play a role in apoptosis.
  Evidence for the pathway: by sequence model
Step 5 of 6: Acireductone dioxygenase, gene ADI1, UniProt Q5ZL43, EC 1.13.11.54, 1.13.11.53
  1,2-dihydroxy-5-(methylsulfanyl)pent-1-en-3-one + O2 = 4-methylsulfanyl-2-oxobutanoate + formate + 2 H(+) [RHEA:24504]
  1,2-dihydroxy-5-(methylsulfanyl)pent-1-en-3-one + O2 = 3-(methylsulfanyl)propanoate + CO + formate + 2 H(+) [RHEA:14161]
  Cofactors: Fe(2+), Ni(2+)
  Location: Cytoplasm. Nucleus. Cell membrane; Peripheral membrane protein; Cytoplasmic side
  Function: Catalyzes 2 different reactions between oxygen and the acireductone 1,2-dihydroxy-3-keto-5-methylthiopentene (DHK-MTPene) depending upon the metal bound in the active site. Fe-containing acireductone dioxygenase (Fe-ARD) produces formate and 2-keto-4-methylthiobutyrate (KMTB), the alpha-ketoacid precursor of methionine in the methionine recycle pathway. Ni-containing acireductone dioxygenase (Ni-ARD) produces methylthiopropionate, carbon monoxide and formate, and does not lie on the methionine recycle pathway.
  Evidence for the pathway: by sequence model

Pathway: L-methionine biosynthesis via salvage pathway (amino-acid biosynthesis) in Gallus gallus (Chicken).
